2,4,6-Trihydroxybenzophenone (cpd03797) in ModelSEED biochemistry

formula C13H10O4, charge 0, mass 230.0; SMILES O=C(c1ccccc1)c1c(O)cc(O)cc1O; InChIKey CPEXFJVZFNYXGU-UHFFFAOYSA-N

Synonyms: 2-benzoyl-3,5-dihydroxyphenolate; 2-phenyl-2',4',6'-trihydroxyacetophenone; Phenyl(2,4,6-trihydroxyphenyl)-methanone; phenyl(2,4,6-trihydroxyphenyl)-methanone; phlorobenzophenone

KEGG C06356; MetaCyc CPD-6881; ChEBI 77765

Formed in:
- 3 H+ + 3 Malonyl-CoA + Benzoyl-CoA => 4 CoA + 3 CO2 + 2,4,6-Trihydroxybenzophenone (rxn01770, EC 2.3.1.151, 2.3.1.220)
- 2,4,6-Trihydroxybenzophenone [inside] <=> 2,4,6-Trihydroxybenzophenone [outside] (rxn32403)
Consumed in:
- NADPH + O2 + H+ + 2,4,6-Trihydroxybenzophenone => H2O + NADP + 2,3',4,6-Tetrahydroxybenzophenone (rxn24298)
- DMAPP + 2,4,6-Trihydroxybenzophenone => PPi + 5,9,11-trihydroxy-3,3-dimethyl-2,3-dihydropyrano[3,2-a]xanthen-12(1H)-one (rxn46464)